JWS Online model dupreez1

Info! Removed 7 unused DataGenerator from this document

dupreez1

mmol

min

L

mM

From steady-state to synchronized yeast glycolytic oscillations I: model construction.

  • Franco B du Preez
  • David D van Niekerk
  • Bob Kooi
  • Johann M Rohwer
  • Jacky L Snoep
FEBS J. 2012; 279 (16): 2810-2822
Abstract
UNLABELLED: An existing detailed kinetic model for the steady-state behavior of yeast glycolysis was tested for its ability to simulate dynamic behavior. Using a small subset of experimental data, the original model was adapted by adjusting its parameter values in three optimization steps. Only small adaptations to the original model were required for realistic simulation of experimental data for limit-cycle oscillations. The greatest changes were required for parameter values for the phosphofructokinase reaction. The importance of ATP for the oscillatory mechanism and NAD(H) for inter-and intra-cellular communications and synchronization was evident in the optimization steps and simulation experiments. In an accompanying paper [du Preez F et al. (2012) FEBS J279, 2823-2836], we validate the model for a wide variety of experiments on oscillatory yeast cells. The results are important for re-use of detailed kinetic models in modular modeling approaches and for approaches such as that used in the Silicon Cell initiative.
DATABASE: The mathematical models described here have been submitted to the JWS Online Cellular Systems Modelling Database and can be accessed at http://jjj.biochem.sun.ac.za/database/dupreez/index.html.

0.001 mole
1.0 litre
0.001 mole litre^(-1.0)
60.0 second
Compartments (id, dimensions, size)
default_compartment 3.0 1.0 L
Species (id, initial quantity, compartment)
ACE 0.0320190578411128 mmol/L
ADP 1.0419077376654 mmol/L
AMP 0.169126793522056 mmol/L
ATP 2.88896546881255 mmol/L
BPG 0.000272378466415018 mmol/L
F16P 5.12303060629701 mmol/L
F6P 1.35316959717949 mmol/L
G3P 1.51464838664408 mmol/L
G6P 5.23300353550081 mmol/L
GLCi 0.0264527982731908 mmol/L
NAD 1.01975659448225 mmol/L
NADH 0.570243405517748 mmol/L
P2G 0.0219411145027765 mmol/L
P3G 0.182294273856502 mmol/L
PEP 0.0180777173496713 mmol/L
PYR 2.26719823411809 mmol/L
TRIO 2.65068578040418 mmol/L

Reactions (id, equation, then rate law)
v_ADH ACE + NADH = NAD

-((VmADH*(ETOH*NAD - (ACE*NADH)/KeqADH))/(KiADHNAD*KmADHETOH*(1 + (ETOH*KmADHNAD)/(KiADHNAD*KmADHETOH) + (KmADHNADH*ACE)/(KiADHNADH*KmADHACE) + NAD/KiADHNAD + (ETOH*NAD)/(KiADHNAD*KmADHETOH) + (ETOH*ACE*NAD)/(KiADHACE*KiADHNAD*KmADHETOH) + (KmADHNADH*ACE*NAD)/(KiADHNAD*KiADHNADH*KmADHACE) + NADH/KiADHNADH + (ETOH*KmADHNAD*NADH)/(KiADHNAD*KiADHNADH*KmADHETOH) + (ACE*NADH)/(KiADHNADH*KmADHACE) + (ETOH*ACE*NADH)/(KiADHETOH*KiADHNADH*KmADHACE))))
v_AK {2.0}ADP = AMP + ATP

133.333*(ADP^2 - (AMP*ATP)/KeqAK)
v_ALD F16P = {2.0}TRIO

(VmALD*(F16P - (KeqTPI*TRIO^2)/(KeqALD*(1 + KeqTPI)^2)))/(KmALDF16P*(1 + F16P/KmALDF16P + TRIO/((1 + KeqTPI)*KmALDDHAP) + (KeqTPI*TRIO)/((1 + KeqTPI)*KmALDGAP) + (KeqTPI*F16P*TRIO)/((1 + KeqTPI)*KmALDF16P*KmALDGAPi) + (KeqTPI*TRIO^2)/((1 + KeqTPI)^2*KmALDDHAP*KmALDGAP)))
v_ATP ATP = ADP

(KATPASE*ATP^nATP)/(KmATP^nATP + ATP^nATP)
v_ENO P2G = PEP

(VmENO*(P2G - PEP/KeqENO))/(KmENOP2G*(1 + P2G/KmENOP2G + PEP/KmENOPEP))
v_G3PA G3P = ∅

(VmG3PA*G3P)/(KmG3PAG3P*(1 + Phi/KmG3PAPhi)*(1 + G3P/KmG3PAG3P))
v_G3PDH NADH + TRIO = G3P + NAD

(VmG3PDH*(-((G3P*NAD)/KeqG3PDH) + (NADH*TRIO)/(1 + KeqTPI)))/(KmG3PDHDHAP*KmG3PDHNADH*(1 + ADP/KmG3PDHADP + ATP/KmG3PDHATP + F16P/KmG3PDHF16P)*(1 + NAD/KmG3PDHNAD + NADH/KmG3PDHNADH)*(1 + G3P/KmG3PDHG3P + TRIO/((1 + KeqTPI)*KmG3PDHDHAP)))
v_GAPDH v_GAPDH NAD + TRIO = BPG + NADH

(-(VmGAPDHf * BPG * NADH / (KeqGAPDH * KmGAPDHGAP * KmGAPDHNAD)) + KeqTPI * VmGAPDHf * NAD * TRIO / ((1 + KeqTPI) * KmGAPDHGAP * KmGAPDHNAD)) / ((1 + NAD / KmGAPDHNAD + NADH / KmGAPDHNADH) * (1 + BPG / KmGAPDHBPG + KeqTPI * TRIO / ((1 + KeqTPI) * KmGAPDHGAP)))
v_GLK ATP + GLCi = ADP + G6P

(VmGLK*(-((ADP*G6P)/KeqGLK) + ATP*GLCi))/(KmGLKATP*KmGLKGLCi*(1 + ADP/KmGLKADP + ATP/KmGLKATP)*(1 + G6P/KmGLKG6P + GLCi/KmGLKGLCi))
v_GLT ∅ = GLCi

((VmGLT*(GLCo - GLCi/KeqGLT))/(KmGLTGLCo*(1 + GLCo/KmGLTGLCo + GLCi/KmGLTGLCi + (alpha*GLCo*GLCi)/(KmGLTGLCi*KmGLTGLCo))))
v_GLYCO ATP + G6P = ADP

KGLYCOGEN*ATP*G6P
v_PDC PYR = ACE

(VmPDC*PYR^nPDC)/(KmPDCPYR^nPDC*(1 + PYR^nPDC/KmPDCPYR^nPDC))
v_PFK ATP + F6P = ADP + F16P

(gR*VmPFK*ATP*F6P*(1 + ATP/KmPFKATP + F6P/KmPFKF6P + (gR*ATP*F6P)/(KmPFKATP*KmPFKF6P)))/(KmPFKATP*KmPFKF6P*((L0*(1 + (CPFKAMP*AMP)/KPFKAMP)^2*(1 + (CiPFKATP*ATP)/KiPFKATP)^2*(1 + (CPFKATP*ATP)/KmPFKATP)^2*(1 + (CPFKF26BP*F26BP)/KPFKF26BP + (CPFKF16BP*F16P)/KPFKF16BP)^2)/((1 + AMP/KPFKAMP)^2*(1 + ATP/KiPFKATP)^2*(1 + F26BP/KPFKF26BP + F16P/KPFKF16BP)^2) + (1 + ATP/KmPFKATP + F6P/KmPFKF6P + (gR*ATP*F6P)/(KmPFKATP*KmPFKF6P))^2))
v_PGI G6P = F6P

(VmPGI*(-(F6P/KeqPGI) + G6P))/(KmPGIG6P*(1 + F6P/KmPGIF6P + G6P/KmPGIG6P))
v_PGK ADP + BPG = ATP + P3G

(VmPGK*(KeqPGK*ADP*BPG - ATP*P3G))/(KmPGKATP*KmPGKP3G*(1 + ADP/KmPGKADP + ATP/KmPGKATP)*(1 + BPG/KmPGKBPG + P3G/KmPGKP3G))
v_PGM P3G = P2G

(VmPGM*(-(P2G/KeqPGM) + P3G))/(KmPGMP3G*(1 + P2G/KmPGMP2G + P3G/KmPGMP3G))
v_PYK ADP + PEP = ATP + PYR

(VmPYK*(ADP*PEP - (ATP*PYR)/KeqPYK))/(KmPYKADP*KmPYKPEP*(1 + ADP/KmPYKADP + ATP/KmPYKATP)*(1 + PEP/KmPYKPEP + PYR/KmPYKPYR))
v_SUC {2.0}ACE + {3.0}NAD + {4.0}ATP = {3.0}NADH + {4.0}ADP

KSUCC*ACE
v_Treha ATP + {2.0}G6P = ADP

KTREHALOSE*ATP*G6P

Global parameters

Id Value
CPFKAMP 0.0845
CPFKATP 3.0
CPFKF16BP 0.397
CPFKF26BP 0.0174
CiPFKATP 100.0
ETOH 50.0
EXTERNAL 0.0
F26BP 0.02
GLCo 50.0
KATPASE 93.1853
KGLYCOGEN 2.376965061
KPFKAMP 0.0995
KPFKF16BP 0.111
KPFKF26BP 0.000682
KSUCC 21.4
KTREHALOSE 0.9507860244
KeqADH 0.000069
KeqAK 0.45
KeqALD 0.069
KeqENO 6.7
KeqG3PDH 4300.0
KeqGAPDH 0.00562639062770364
KeqGLK 3800.0
KeqGLT 1.0
KeqPGI 0.314
KeqPGK 3200.0
KeqPGM 0.19
KeqPYK 6500.0
KeqTPI 0.045
KiADHACE 1.1
KiADHETOH 90.0
KiADHNAD 0.92
KiADHNADH 0.031
KiPFKATP 0.65
KmADHACE 1.11
KmADHETOH 17.0
KmADHNAD 0.17
KmADHNADH 0.11
KmALDDHAP 2.4
KmALDF16P 0.3
KmALDGAP 2.0
KmALDGAPi 10.0
KmATP 0.263159506089159
KmENOP2G 0.04
KmENOPEP 0.5
KmG3PAG3P 4.21421727097407
KmG3PAPhi 0.798017147070638
KmG3PDHADP 1.60537927993171
KmG3PDHATP 0.568725492710765
KmG3PDHDHAP 0.4
KmG3PDHF16P 4.77110176421347
KmG3PDHG3P 1.088994646912
KmG3PDHNAD 0.93
KmG3PDHNADH 0.023
KmGAPDHBPG 0.0098
KmGAPDHGAP 0.21
KmGAPDHNAD 0.09
KmGAPDHNADH 0.06
KmGLKADP 0.23
KmGLKATP 0.15
KmGLKG6P 30.0
KmGLKGLCi 0.08
KmGLTGLCi 1.1918
KmGLTGLCo 1.1918
KmPDCPYR 4.33
KmPFKATP 0.71
KmPFKF6P 0.1
KmPGIF6P 0.3
KmPGIG6P 1.4
KmPGKADP 0.2
KmPGKATP 0.3
KmPGKBPG 0.003
KmPGKP3G 0.53
KmPGMP2G 0.08
KmPGMP3G 1.2
KmPYKADP 0.53
KmPYKATP 1.5
KmPYKPEP 0.14
KmPYKPYR 21.0
L0 0.66
Phi 1.20470265921072
VmADH 810.0
VmALD 322.258
VmENO 365.806
VmG3PA 538.371
VmG3PDH 477.424
VmGAPDHf 1184.52
VmGLK 226.452
VmGLT 97.264
VmPDC 174.194
VmPFK 182.903
VmPGI 339.677
VmPGK 1306.45
VmPGM 2525.81
VmPYK 1088.71
alpha 0.91
gR 5.12
nATP 1.0
nPDC 1.9

Local parameters

Id Value Reaction

Assignment rules

Rate rules

Algebraic rules

Trigger Assignments